A mathematical model (Homo sapiens)

Compartments: Default (size 1); cytosol (size 1) GO:0005829; ER (size 0.1) GO:0005783

Species
- thrombin: symbol s2; in Default; initial 0; fixed; UniProt P00734 F2
- thrombin_R: symbol s174; in cytosol; initial 0; UniProt P25116 F2R; InterPro IPR000935
- pro_thrombinR: symbol s130; in cytosol; initial 0.42; UniProt P25116 F2R; InterPro IPR000935
- thrombin_ligand: symbol s4; in Default; initial 0; UniProt P00734 F2
- thrombinR active: symbol s57; in cytosol; initial 0; UniProt P25116 F2R; InterPro IPR000935
- RGS [cytosol]: symbol s93; initial 0.2; UniProt O94810 RGS11; InterPro IPR000342
- Inositol: symbol s165; in cytosol; initial 0; CHEBI:17268; KEGG C00137
- sa40_degraded: symbol s183; in cytosol; initial 0
- thrombinR: symbol s55; in cytosol; initial 0; UniProt P25116 F2R; InterPro IPR000935
- RGS [cytosol]: symbol s184; initial 0; UniProt O94810 RGS11; InterPro IPR000342
- GTP: symbol s48; in cytosol; initial 50; fixed; CHEBI:15996; KEGG C00044
- G_sub_q_endsub__alpha_.GTP: symbol s187; in cytosol; initial 0; CHEBI:15996; UniProt P29992 GNA11; KEGG C00044
- GDP: symbol s50; in cytosol; initial 5; fixed; CHEBI:17552; KEGG C00035
- IP3R: symbol s171; in cytosol; initial 0.008333; UniProt Q14643 ITPR1
- 3IP3.IP3R: symbol s173; in cytosol; initial 0; CHEBI:16595; UniProt Q14643 ITPR1; KEGG C01245
- p115RhoGEF: symbol s98; in cytosol; initial 0.1; UniProt Q92888 ARHGEF1; InterPro IPR000219
- Rho-kinase: symbol s124; in cytosol; initial 0.042; UniProt Q13464 ROCK1
- RhoGAP: symbol s118; in cytosol; initial 0.1; UniProt Q9NRY4 ARHGAP35; InterPro IPR008936
- DAG: symbol s153; in cytosol; initial 0; CHEBI:18035; KEGG C00165
- IP3: symbol s152; in cytosol; initial 0.3; CHEBI:16595; KEGG C01245
- Rho_GAP: symbol s213; in cytosol; initial 0; UniProt Q9NRY4 ARHGAP35
- Rho.GTP: symbol s214; in cytosol; initial 0.005; CHEBI:15996; UniProt P61586 RHOA; KEGG C00044
- PIP2: symbol s151; in cytosol; initial 10; fixed; CHEBI:18348; KEGG C04637
- PC: symbol s164; in cytosol; initial 0
- Rho.GDP: symbol s231; in cytosol; initial 0.09; CHEBI:17552; UniProt P61586 RHOA; KEGG C00035
- Rho_GEF: symbol s233; in cytosol; initial 0; UniProt Q92888 ARHGEF1
- Rho_GEF_active: symbol s245; in cytosol; initial 0
- Rho.GTP.Rho-kinase: symbol s252; in cytosol; initial 0.005; CHEBI:15996; UniProt Q13464 ROCK1; UniProt P61586 RHOA; KEGG C00044
- Ca_super_2_plus__endsuper_.CaM: symbol s277; in cytosol; initial 0.3; CHEBI:29108; UniProt P62158 CALM1; KEGG C00391; KEGG C00076
- 2Ca_super_2_plus__endsuper_.CaM: symbol s278; in cytosol; initial 0; CHEBI:29108; UniProt P62158 CALM1; KEGG C00391; KEGG C00076
- 3Ca_super_2_plus__endsuper_.CaM: symbol s279; in cytosol; initial 0; CHEBI:29108; UniProt P62158 CALM1; KEGG C00391; KEGG C00076
- 4Ca_super_2_plus__endsuper_.CaM: symbol s280; in cytosol; initial 0; CHEBI:29108; UniProt P62158 CALM1; KEGG C00391; KEGG C00076
- MLCK: symbol s289; in cytosol; initial 0.69; UniProt Q9H1R3 MYLK2
- MLCK.Ca_super_2_plus__endsuper_.CaM: symbol s292; in cytosol; initial 0.05; CHEBI:29108; UniProt P62158 CALM1; UniProt Q9H1R3 MYLK2; KEGG C00391; KEGG C00076
- MLCK.2Ca_super_2_plus__endsuper_.CaM: symbol s293; in cytosol; initial 0; CHEBI:29108; UniProt P62158 CALM1; UniProt Q9H1R3 MYLK2; KEGG C00391; KEGG C00076
- MLCK.3Ca_super_2_plus__endsuper_.CaM: symbol s294; in cytosol; initial 0; CHEBI:29108; UniProt P62158 CALM1; UniProt Q9H1R3 MYLK2; KEGG C00391; KEGG C00076
- MLCK.4Ca_super_2_plus__endsuper_.CaM: symbol s295; in cytosol; initial 0; CHEBI:29108; UniProt P62158 CALM1; UniProt Q9H1R3 MYLK2; KEGG C00391; KEGG C00076
- PKC: symbol s309; in cytosol; initial 2; UniProt P17252 PRKCA
- PKC active1: symbol s310; in cytosol; initial 0.039823; UniProt P17252 PRKCA
- PKC.DAG: symbol s311; in cytosol; initial 0; CHEBI:18035; UniProt P17252 PRKCA; KEGG C00165
- PKC active_2: symbol s314; in cytosol; initial 0.68193; UniProt P17252 PRKCA
- PKC active_3: symbol s324; in cytosol; initial 0; UniProt P17252 PRKCA
- csa39_degraded: symbol s329; in cytosol; initial 0
- csa36_degraded: symbol s330; in cytosol; initial 0
- csa35_degraded: symbol s331; in cytosol; initial 0
- PKC active_1.CPI: symbol s332; in cytosol; initial 0; UniProt Q96A00 PPP1R14A; UniProt P17252 PRKCA
- PKC active_2.CPI: symbol s335; in cytosol; initial 0; UniProt Q96A00 PPP1R14A; UniProt P17252 PRKCA
- PKC active_3.CPI: symbol s338; in cytosol; initial 0; UniProt Q96A00 PPP1R14A; UniProt P17252 PRKCA
- CPI-17.MYPT1_PPase [cytosol]: symbol s352; initial 0; UniProt O14974 PPP1R12A; UniProt Q96A00 PPP1R14A
- CPI-17.MYPT1_PPase [cytosol]: symbol s355; initial 0; UniProt O14974 PPP1R12A; UniProt Q96A00 PPP1R14A
- CPI-17 [cytosol]: symbol s349; initial 0.059; UniProt Q96A00 PPP1R14A
- MLC [cytosol]: symbol s360; initial 0.1; KEGG C01003; UniProt P05976 MYL1
- MLC [cytosol]: symbol s358; initial 4.3; KEGG C03875; UniProt P05976 MYL1
- Rho-kinase.MLC [cytosol]: symbol s361; initial 0; UniProt Q13464 ROCK1; UniProt P05976 MYL1
- Rho-kinase.MLC [cytosol]: symbol s362; initial 0; UniProt Q13464 ROCK1; UniProt P05976 MYL1
- CPI-17 [cytosol]: symbol s350; initial 0; UniProt Q96A00 PPP1R14A
- Ca_super_2_plus__endsuper_: symbol s135; in cytosol; initial 0.0833; CHEBI:29108; KEGG C00076
- CaM: symbol s276; in cytosol; initial 19.65; UniProt P62158 CALM1; KEGG C00391
- Ca_super_2_plus__endsuper_ store: symbol s172; in ER; initial 155; CHEBI:29108; KEGG C00076
- G_beta__gamma__1: symbol s410; in cytosol; initial 0; UniProt P63211 GNGT1; UniProt P62873 GNB1
- G_beta__gamma__2: symbol s421; in cytosol; initial 0; UniProt P63211 GNGT1; UniProt P62873 GNB1
- PLC_beta_: symbol s424; in cytosol; initial 0.57; UniProt Q9NQ66 PLCB1
- Ca_super_2_plus__endsuper_ trunsp: symbol s430; in cytosol; initial 0.5; CHEBI:29108; KEGG C00076
- Ca_super_2_plus__endsuper_ pump: symbol s432; in cytosol; initial 0.1; CHEBI:29108; KEGG C00076
- G_sub_12_endsub__alpha__beta__gamma__thrombinR active: symbol s435; in cytosol; initial 0; UniProt P25116 F2R; UniProt P63211 GNGT1; UniProt P62873 GNB1; UniProt Q03113 GNA12; InterPro IPR000935
- p115RhoGEF.GTP_alpha_: symbol s436; in cytosol; initial 0; CHEBI:15996; UniProt Q03113 GNA12; UniProt Q92888 ARHGEF1; KEGG C00044
- G_sub_12_endsub__alpha__beta__gamma_: symbol s437; in cytosol; initial 0.5; UniProt P63211 GNGT1; UniProt P62873 GNB1; UniProt Q03113 GNA12
- G_sub_12_endsub__alpha_.GDP: symbol s438; in cytosol; initial 0; CHEBI:17552; UniProt Q03113 GNA12; KEGG C00035
- G_sub_12_endsub__alpha_.GTP: symbol s439; in cytosol; initial 0; CHEBI:15996; UniProt Q03113 GNA12; KEGG C00044
- G_sub_q_endsub__alpha_.GDP: symbol s440; in cytosol; initial 0; CHEBI:17552; UniProt P29992 GNA11; KEGG C00035
- G_sub_q_endsub__alpha__beta__gamma__thrombinR active: symbol s441; in cytosol; initial 0; UniProt P25116 F2R; UniProt P63211 GNGT1; UniProt P62873 GNB1; UniProt P29992 GNA11
- G_sub_q_endsub__alpha__beta__gamma_: symbol s442; in cytosol; initial 0.5; UniProt P63211 GNGT1; UniProt P62873 GNB1; UniProt P29992 GNA11
- PLC_beta_.G_sub_q_endsub__alpha_.GTP: symbol s443; in cytosol; initial 0; CHEBI:15996; UniProt Q9NQ66 PLCB1; UniProt P63211 GNGT1; UniProt P62873 GNB1; UniProt P29992 GNA11; KEGG C00044
- 2Ca_super_2_plus__endsuper_ .Ca_super_2_plus__endsuper_ trunsp: symbol s444; in cytosol; initial 0; CHEBI:29108; KEGG C00076
- Ca_super_2_plus__endsuper_  pump.Ca_super_2_plus__endsuper_: symbol s446; in cytosol; initial 0; CHEBI:29108; KEGG C00076
- Rho.GTP.Rho-kinase.MLC [cytosol]: symbol s449; initial 0; CHEBI:15996; UniProt P61586 RHOA; UniProt Q13464 ROCK1; UniProt P05976 MYL1; KEGG C00044
- Rho.GTP.Rho-kinase.MLC [cytosol]: symbol s456; initial 0; CHEBI:15996; UniProt P61586 RHOA; UniProt Q13464 ROCK1; UniProt P05976 MYL1; KEGG C00044
- MLC [cytosol]: symbol s359; initial 0.6; KEGG C03875; UniProt P05976 MYL1
- MYPT1.Rho-kinase [cytosol]: symbol s463; initial 0; UniProt Q13464 ROCK1; UniProt O14974 PPP1R12A
- MYPT1.MLC [cytosol]: symbol s467; initial 0; UniProt P05976 MYL1; UniProt O14974 PPP1R12A
- MYPT1.MLC [cytosol]: symbol s470; initial 0; UniProt P05976 MYL1; UniProt O14974 PPP1R12A
- MYPT1.MLC [cytosol]: symbol s477; initial 0; UniProt P05976 MYL1; UniProt O14974 PPP1R12A
- MYPT1.MLC [cytosol]: symbol s480; initial 0; UniProt P05976 MYL1; UniProt O14974 PPP1R12A
- MLCK.MLC [cytosol]: symbol s491; initial 0; UniProt Q9H1R3 MYLK2; UniProt P05976 MYL1
- MLCK.MLC [cytosol]: symbol s487; initial 0; UniProt Q9H1R3 MYLK2; UniProt P05976 MYL1
- MYPT1.Rho-kinase [cytosol]: symbol s496; initial 0; UniProt Q13464 ROCK1; UniProt O14974 PPP1R12A
- MLCK.4Ca_super_2_plus__endsuper_.CaM.MLC [cytosol]: symbol s506; initial 0; CHEBI:29108; UniProt Q9H1R3 MYLK2; UniProt P62158 CALM1; UniProt P05976 MYL1; KEGG C00391; KEGG C00076
- MLCK.3Ca_super_2_plus__endsuper_.CaM.MLC [cytosol]: symbol s512; initial 0; CHEBI:29108; UniProt Q9H1R3 MYLK2; UniProt P62158 CALM1; UniProt P05976 MYL1; KEGG C00391; KEGG C00076
- MLCK.4Ca_super_2_plus__endsuper_.CaM.MLC [cytosol]: symbol s513; initial 0; CHEBI:29108; UniProt Q9H1R3 MYLK2; UniProt P62158 CALM1; UniProt P05976 MYL1; KEGG C00391; KEGG C00076
- MLCK.3Ca_super_2_plus__endsuper_.CaM.MLC [cytosol]: symbol s520; initial 0; CHEBI:29108; UniProt Q9H1R3 MYLK2; UniProt P62158 CALM1; UniProt P05976 MYL1; KEGG C00391; KEGG C00076
- MLCK.2Ca_super_2_plus__endsuper_.CaM.MLC [cytosol]: symbol s526; initial 0; CHEBI:29108; UniProt Q9H1R3 MYLK2; UniProt P62158 CALM1; UniProt P05976 MYL1; KEGG C00391; KEGG C00076
- MLCK.2Ca_super_2_plus__endsuper_.CaM.MLC [cytosol]: symbol s539; initial 0; CHEBI:29108; UniProt Q9H1R3 MYLK2; UniProt P62158 CALM1; UniProt P05976 MYL1; KEGG C00391; KEGG C00076
- MLCK.Ca_super_2_plus__endsuper_.CaM.MLC [cytosol]: symbol s546; initial 0; CHEBI:29108; UniProt Q9H1R3 MYLK2; UniProt P62158 CALM1; UniProt P05976 MYL1; KEGG C00391; KEGG C00076
- MLCK.Ca_super_2_plus__endsuper_.CaM.MLC [cytosol]: symbol s551; initial 0; CHEBI:29108; UniProt Q9H1R3 MYLK2; UniProt P62158 CALM1; UniProt P05976 MYL1; KEGG C00391; KEGG C00076
- Ca_super_2_plus__endsuper_ ext leak: symbol s556; in cytosol; initial 0.00833; fixed; CHEBI:29108; KEGG C00076
- Ca_super_2_plus__endsuper_ ext: symbol s267; in Default; initial 4000; fixed; CHEBI:29108; KEGG C00076
- Ca_super_2_plus__endsuper_ int leak: symbol s557; in cytosol; initial 0.001; fixed; CHEBI:29108; KEGG C00076
- PLC_beta_.G_sub_q_endsub__alpha_.GTP.Ca_super_2_plus__endsuper_: symbol s564; in cytosol; initial 0; CHEBI:15996; CHEBI:29108; UniProt Q9NQ66 PLCB1; UniProt P29992 GNA11; KEGG C00044; KEGG C00076
- PKC.Ca_super_2_plus__endsuper_.DAG: symbol s565; in cytosol; initial 0; CHEBI:18035; CHEBI:29108; UniProt P17252 PRKCA; KEGG C00165; KEGG C00076
- PKC.Ca_super_2_plus__endsuper_: symbol s566; in cytosol; initial 0.094; CHEBI:29108; UniProt P17252 PRKCA; KEGG C00076
- PLC_beta_.G_sub_q_endsub_.GTP.Ca.PIP2: symbol s567; in cytosol; initial 0; CHEBI:15996; CHEBI:29108; UniProt Q9NQ66 PLCB1; UniProt P29992 GNA11; KEGG C00044; KEGG C00076
- PLC_beta_.Ca.PIP2: symbol s568; in cytosol; initial 0.08; CHEBI:18348; CHEBI:29108; UniProt Q9NQ66 PLCB1; KEGG C04637; KEGG C00076
- PLC_beta_.Ca_super_2_plus__endsuper_: symbol s569; in cytosol; initial 0.15; CHEBI:29108; UniProt Q9NQ66 PLCB1; KEGG C00076
- MYPT1_PPase [cytosol]: symbol s351; initial 0.7; UniProt O14974 PPP1R12A
- MYPT1_PPase [cytosol]: symbol s570; initial 0.4941; UniProt O14974 PPP1R12A

Reactions
1. A2-1.1: thrombin + pro_thrombinR <=> thrombin_R
   rate = c1 * ((1 + ratio) * Vmax * s130 * s2 / Km - Vmax * ratio * s174)
   with Km = 5 microMolar, ratio = 4, Vmax = 15 per sec
   EC 3.4.21.5, GO:0015057, GO:0005102
2. A1-2: GTP + G_sub_12_endsub__alpha__beta__gamma__thrombinR active => G_sub_12_endsub__alpha_.GTP + G_beta__gamma__1 + GDP + thrombinR
   rate = c1 * kf * s48 * s435
   with kf = 0.01 per uM per sec
   GO:0015057, GO:0031684, GO:0003924
3. A1-5.1: thrombinR => sa40_degraded
   rate = c1 * kf * s55
   with kf = 0.00224 per sec
   GO:0030163
4. A1-3: G_sub_q_endsub__alpha__beta__gamma_ + thrombinR active <=> G_sub_q_endsub__alpha__beta__gamma__thrombinR active
   rate = c1 * (kf * s442 * s57 - kb * s441)
   with kf = 1 per uM per sec, kb = 0.006 per sec
   GO:0015057, GO:0004930
5. A1-4: G_sub_q_endsub__alpha__beta__gamma__thrombinR active + GTP => G_sub_q_endsub__alpha_.GTP + thrombinR + GDP + G_beta__gamma__2
   rate = c1 * kf * s48 * s441
   with kf = 0.01 per uM per sec
   GO:0031684, GO:0003924
6. A1-6: G_sub_12_endsub__alpha_.GTP => G_sub_12_endsub__alpha_.GDP
   rate = c1 * kf * s439
   with kf = 0.0133 per sec
   GO:0003924
7. A1-7: G_beta__gamma__1 + G_sub_12_endsub__alpha_.GDP => G_sub_12_endsub__alpha__beta__gamma_
   rate = c1 * kf * s410 * s438
   with kf = 0.01 per uM per sec
   GO:0031684
8. A2-2.1: RGS [cytosol] (s93) + G_sub_q_endsub__alpha_.GTP <=> RGS [cytosol] (s184)
   rate = c1 * ((1 + ratio) * Vmax * s187 * s93 / Km - ratio * Vmax * s184)
   with Km = 0.05 microMolar, ratio = 23.51, Vmax = 0.0102 per sec
   GO:0016299
9. A1-9: G_beta__gamma__2 + G_sub_q_endsub__alpha_.GDP => G_sub_q_endsub__alpha__beta__gamma_
   rate = c1 * kf * s421 * s440
   with kf = 0.01 per uM per sec
   GO:0031684
10. B1-1: G_sub_12_endsub__alpha_.GTP + p115RhoGEF <=> p115RhoGEF.GTP_alpha_
   rate = c1 * (kf * s439 * s98 - kb * s436)
   with kf = 20 per uM per sec, kb = 0.1 per sec
   GO:0005515
11. B2-1.1: Rho.GDP => Rho.GTP
   modifier: p115RhoGEF.GTP_alpha_ (raises the rate)
   rate = c1 * Vmax * s231 * s436 / (Km + s214)
   with Km = 0.015 microMolar, Vmax = 0.052 per sec
   GO:0005089
12. B2-2.1: p115RhoGEF + Rho.GDP <=> Rho_GEF
   rate = c1 * ((1 + ratio) * Vmax * s98 * s231 / Km - Vmax * ratio * s233)
   with Km = 2 microMolar, ratio = 4, Vmax = 0.04 per sec
   GO:0005089
13. B2-3.1: RhoGAP + Rho.GTP <=> Rho_GAP
   rate = c1 * ((1 + ratio) * Vmax * s118 * s214 / Km - Vmax * ratio * s213)
   with Km = 2.83 microMolar, ratio = 13.246, Vmax = 0.993 per sec
   GO:0035024
14. B2-1.2: Rho_GEF => Rho.GTP + p115RhoGEF
   rate = c1 * Vmax * s233
   with Vmax = 0.04 per sec
   GO:0005089
15. B2-3.2: Rho_GAP => Rho.GDP + RhoGAP
   rate = c1 * Vmax * s213
   with Vmax = 0.9933 per sec
   GO:0035024
16. A2-2.2: RGS [cytosol] (s184) => G_sub_q_endsub__alpha_.GDP + RGS [cytosol] (s93)
   rate = c1 * Vmax * s184
   with Vmax = 0.0102 per sec
   GO:0016299
17. B1-2: p115RhoGEF.GTP_alpha_ => G_sub_12_endsub__alpha_.GDP + p115RhoGEF
   rate = c1 * kf * s436
   with kf = 0.0117 per sec
   GO:0005089
18. B1-3: Rho.GTP => Rho.GDP
   rate = c1 * kf * s214
   with kf = 0.0003667 per sec
   GO:0003924
19. B1-4: Rho-kinase + Rho.GTP <=> Rho.GTP.Rho-kinase
   rate = c1 * (kf * s124 * s214 - kb * s252)
   with kf = 10 per uM per sec, kb = 0.5 per sec
   GO:0035025
20. A2-1.2: thrombin_R => thrombinR active + thrombin_ligand + thrombin
   rate = c1 * Vmax * s174
   with Vmax = 15 per sec
   EC 3.4.21.5, GO:0015057
21. A1-1: G_sub_12_endsub__alpha__beta__gamma_ + thrombinR active <=> G_sub_12_endsub__alpha__beta__gamma__thrombinR active
   rate = c1 * (kf * s437 * s57 - kb * s435)
   with kf = 1 per uM per sec, kb = 0.006 per sec
   GO:0015057, GO:0004930
22. A1-8: G_sub_q_endsub__alpha_.GTP => G_sub_q_endsub__alpha_.GDP
   rate = c1 * kf * s187
   with kf = 0.0133 per sec
   GO:0003924
23. A1-5.2: thrombinR active => sa40_degraded
   rate = c1 * kf * s57
   with kf = 0.00224 per sec
   GO:0030163
24. C1-2: G_sub_q_endsub__alpha_.GTP + PLC_beta_.Ca_super_2_plus__endsuper_ <=> PLC_beta_.G_sub_q_endsub__alpha_.GTP.Ca_super_2_plus__endsuper_
   rate = c1 * (kf * s187 * s569 - kb * s564)
   with kf = 25.201 per uM per sec, kb = 1 per sec
   GO:0007200, GO:0001965
25. C1-3: PLC_beta_ + G_sub_q_endsub__alpha_.GTP <=> PLC_beta_.G_sub_q_endsub__alpha_.GTP
   rate = c1 * (kf * s424 * s187 - kb * s443)
   with kf = 2.5201 per uM per sec, kb = 1 per sec
   GO:0001965, GO:0007200
26. C1-4: Ca_super_2_plus__endsuper_ + PLC_beta_.G_sub_q_endsub__alpha_.GTP <=> PLC_beta_.G_sub_q_endsub__alpha_.GTP.Ca_super_2_plus__endsuper_
   rate = c1 * (kf * s135 * s443 - kb * s564)
   with kf = 30 per uM per sec, kb = 1 per sec
   GO:0007200
27. C1-1: PLC_beta_ + Ca_super_2_plus__endsuper_ <=> PLC_beta_.Ca_super_2_plus__endsuper_
   rate = c1 * (kf * s424 * s135 - kb * s569)
   with kf = 3 per uM per sec, kb = 1 per sec
   GO:0007202, GO:0005509
28. C1-5: PLC_beta_.G_sub_q_endsub__alpha_.GTP.Ca_super_2_plus__endsuper_ => PLC_beta_.Ca_super_2_plus__endsuper_ + G_sub_q_endsub__alpha_.GDP
   rate = c1 * kf * s564
   with kf = 0.0133 per sec
   GO:0003924
29. C2-1.1: PLC_beta_.Ca_super_2_plus__endsuper_ + PIP2 <=> PLC_beta_.Ca.PIP2
   rate = c1 * ((1 + ratio) * Vmax * s569 * s151 / Km - ratio * Vmax * s568)
   with Km = 19.841 microMolar, ratio = 4, Vmax = 10 per sec
   KEGG R03435, GO:0007202, GO:0005546

This is Maeda2006_MyosinPhosphorylation (BioModels BIOMD0000000088).

Organism: Homo sapiens
Publication: PMID 16923126
Annotated as: KEGG hsa04810, GO:0035023, GO:0030036

The model reproduces Fig 2B, D, F, and 2H. The dynamics correspond to a stimulus of 1 U/ml of thrombin which is equal to 0.01 uM. Phosphorylated MLC is the sum of pMLC (s359) and ppMLC (s360). A slight discrepancy in peak values of species between the figure in the paper and simulation result might be due to different initial conditions in the two sets. The model was successfully tested on MathSBML. It is possible to simulate the model on other software that do not support "Events" at this time by removing the "listOfEvents" and substituting a value of 0.01 for thrombin (s2). This does not change the model very much. With the latter format, the model was also successfully tested on Copasi. (part 1 of 2)